Shb (MGI:MGI:98294)
GO-CAM causal activity model. Organism: Mus musculus.

Annotated activities:
- Shb acts causally upstream of or within negative regulation of protein kinase activity [mutant phenotype: PMID 23528453]
- Shb acts causally upstream of or within hemopoiesis [mutant phenotype: PMID 16971391]
- Shb acts causally upstream of or within positive regulation of mitotic cell cycle [mutant phenotype: PMID 23528453]
- Shb acts causally upstream of or within blood vessel morphogenesis [mutant phenotype: PMID 15919073]
- Shb acts causally upstream of or within T cell receptor signaling pathway [mutant phenotype: PMID 24645804]
- Shb acts causally upstream of or within hematopoietic stem cell proliferation [mutant phenotype: PMID 23528453]
- Shb acts causally upstream of or within blood vessel development [mutant phenotype: PMID 19223532]
- Shb acts causally upstream of or within positive regulation of T-helper cell differentiation [mutant phenotype: PMID 24645804]
- Shb acts causally upstream of or within negative regulation of oocyte maturation [mutant phenotype: PMID 20585392]
- Shb acts causally upstream of or within B cell proliferation [direct assay: PMID 11786382]
- Shb has signaling receptor complex adaptor activity; input Pdgfb [direct assay: PMID 8302579]